Organism: Homo sapiens
Source: UniProt family, family

Members (13):
- SLCO1A2, SLCO1B1, SLCO1B3, SLCO1B3-SLCO1B7, SLCO1B7, SLCO1C1, SLCO2A1, SLCO2B1, SLCO3A1, SLCO4A1, SLCO4C1, SLCO5A1, SLCO6A1

Category: Organo anion transporter (TC 2.A.60)